# MAML1
Type: protein
Organism: Homo sapiens
Identifier: Q92585
Protein name: Mastermind-like protein 1

Targets:
- MAML1 down-regulates the activity of H3C1 by acetylation. PMID 17300219
- MAML1 down-regulates the activity of H4C1 by acetylation. PMID 17300219
- MAML1 down-regulates the activity of Histone H3 (protein family) by acetylation. PMID 17300219
- MAML1 up-regulates CDK8 by binding. PMID 15546612
- MAML1 up-regulates CTNNB1 by binding. PMID 17875709
- MAML1 up-regulates EP300 by binding. PMID 16530044
- MAML1 up-regulates MEF2C by binding. PMID 16510869
- MAML1 up-regulates NOTCH (protein family) by binding. PMID 11101851
- MAML1 up-regulates NOTCH1 by binding. PMID 11390662, PMID 11101851
- MAML1 up-regulates NOTCH2 by binding. PMID 11101851
- MAML1 up-regulates NOTCH3 by binding. PMID 11101851
- MAML1 up-regulates NOTCH4 by binding. PMID 11101851
- MAML1 up-regulates RBPJ by binding. PMID 11101851
- MAML1 up-regulates TP53 by binding. PMID 18758483
- MAML1 up-regulates CCNC by relocalization. PMID 15546612
- MAML1 up-regulates CCNT1 by relocalization. PMID 15546612
- MAML1 up-regulates CDK8 by relocalization. PMID 15546612
- MAML1 up-regulates EP300 by relocalization. PMID 19304754
- MAML1 increases the expression of NOTCH1 by transcriptional regulation (indirect). PMID 12370315